Retinol metabolism in Taeniopygia guttata (Zebra finch) (Poephila guttata)

Class: Cofactor metabolism

Member: Retinal dehydrogenase 2, gene ALDH1A2, UniProt Q9I8W8, EC 1.2.1.36
  retinal + NAD(+) + H2O => retinoate + NADH + 2 H(+) [RHEA:16177] PMID:10985355
  all-trans-retinal + NAD(+) + H2O => all-trans-retinoate + NADH + 2 H(+) [RHEA:42080] PMID:10985355
  all-trans-13,14-dihydroretinal + NAD(+) + H2O => all-trans-13,14-dihydroretinoate + NADH + 2 H(+) [RHEA:75119]
  Location: Cytoplasm
  Evidence for the pathway: experimental (PMID:10985355)
